Organism: Cereibacter sphaeroides (strain ATCC 17023 / DSM 158 / JCM 6121 / CCUG 31486 / LMG 2827 / NBRC 12203 / NCIMB 8253 / ATH 2.4.1.) (Rhodobacter sphaeroides)

Member: Isopentenyl-diphosphate Delta-isomerase, gene idi (RHOS4_18810), UniProt Q9Z5D3, EC 5.3.3.2
  isopentenyl diphosphate = dimethylallyl diphosphate [RHEA:23284]
  Cofactors: Mg(2+), Mn(2+)
  Location: Cytoplasm
  Function: Catalyzes the 1,3-allylic rearrangement of the homoallylic substrate isopentenyl (IPP) to its highly electrophilic allylic isomer, dimethylallyl diphosphate (DMAPP).
  Evidence for the pathway: by sequence model

Pathway: chlorophyll biosynthesis (porphyrin-containing compound metabolism) in Cereibacter sphaeroides (strain ATCC 17023 / DSM 158 / JCM 6121 / CCUG 31486 / LMG 2827 / NBRC 12203 / NCIMB 8253 / ATH 2.4.1.) (Rhodobacter sphaeroides).
